# Transketolase-like protein 2 (gene TKTL2, UniProt Q2NKZ4, BMDBP00608)

Organism: Bos taurus
Type: enzyme
EC: 2.2.1.1
General function: Energy production and conversion
Specific function: Plays an essential role in total transketolase activity and cell proliferation in cancer cells; after transfection with anti-TKTL1 siRNA, total transketolase activity dramatically decreases and proliferation was significantly inhibited in cancer cells. Plays a pivotal role in carcinogenesis (By similarity).

## Associated metabolites
Xylulose 5-phosphate; D-Sedoheptulose 7-phosphate; Thiamine pyrophosphate; D-Ribose 5-phosphate